Target: S100A16
Organism: Homo sapiens
Identifier: Q96FQ6
Protein name: Protein S100-A16

Regulation collected from pathway and interaction resources:
- hsa-miR-508-5p targets the mRNA of S100A16 [miRTarBase; PMID 36967030]
- hsa-miR-6884-5p targets the mRNA of S100A16 [miRTarBase; PMID 31796150]
- Binding partners, no direction known: S100A14 [HPRD, HuRI, IntAct, SPIKE; PMID 16189514, 25416956, 32296183]

Intercellular roles and location: extracellular, intracellular, ligand, secreted